LTK: pathway-derived functional interactions
Reactome functional interaction network. Organism: Homo sapiens.

- LTK is functionally linked, without direction, to [same complex, shared input] ALKAL1, ALKAL2, GRB2, IRS1, PIK3CA, PIK3CB, PIK3R1, PIK3R2, SOS1, TNK2.